Pathway figure: Movement mechanism of the pulvinus motor organ—a model
Paper: Mechanism of the Pulvinus-Driven Leaf Movement: An Overview. Fanwei Zeng, et al. Int J Mol Sci. 2024 May;25(9). PMC11083266, F3
Candidate Homo sapiens genes, from OCR of the figure and alias matching: ATP8A2, ACTA1, ACTA2, ACTB, ACTC1, ACTG1, ACTG2, PAK1IP1, ACD, TNFSF14, TUBE1

Caption: Movement mechanism of the pulvinus motor organ—a model. This model mainly represents the movement mechanism of the pulvinus when the leaf is closed, but does not represent the movement mechanism when the leaf is open. Left: schematic diagram of extensor cells swelling during pulvinus movement. Right: schematic diagram of flexor cell shrinking during pulvinus movement. Below is the key for symbols and abbreviations. Prior to osmotic transport, a blue-light receiver, Phot, senses changes in light, which generates activation of TRP, TAA1, IPA, and YUS auxin synthesis pathway elements. Differential gradient auxin transport in flexor and extensor sides serves as an early signal of cell volume change. Outward/inward-rectifier K+ channels are activated by blue-light receptors, which regulate the distribution of K+ in tissues. Aquaporins of the plasma-membrane intrinsic protein (PIP) family increase the permeability of biological membranes to water and facilitate the transverse and longitudinal transport of water on the extensor and flexor tissue sides. The actin cytoskeleton consists of two forms of actin: globular actin (G-actin) and filamentous actin (F-actin), where F-actin transitions from a loose state to a reorganized ordered phosphorylation state that regulates calcium ion levels in the vacuole or cytoplasm. Calcium ion levels are also regulated by phosphorylation of phosphatidylinositol (4,5) diphosphate. In the pulvinus, H+-ATPase activity exists with a difference, whereas the activity of the extensor side was higher than that of the flexor side. The dynamic transport of cation (H+) and anion (Cl−) regulates the charge balance, and the differential transport forms an electrochemical potential gradient to provide energy. The differential transport regulation of hormones, ions, and water results in higher turgor pressure in the extensor than the flexor, forming a certain pressure difference and providing a driving force for the movement of the pulvinus. Notes: Cellular water content as well as cytoplasmic pH are very stable. Cells with protein storage vacuoles and cells with solubilizing vacuoles have very similar water contents and cytoplasmic volumes, but vacuole volume is different
